Glycogen biosynthesis in Bacillus anthracis

Class: Glycan biosynthesis

Member: Glycogen synthase, gene glgA (BA_5120), UniProt Q81K85, EC 2.4.1.21
  [(1->4)-alpha-D-glucosyl](n) + ADP-alpha-D-glucose = [(1->4)-alpha-D-glucosyl](n+1) + ADP + H(+) [RHEA:18189]
  Evidence for the pathway: by sequence model
Member: 1,4-alpha-glucan branching enzyme GlgB, gene glgB (BA_5123), UniProt Q81K82, EC 2.4.1.18
  Transfers a segment of a (1->4)-alpha-D-glucan chain to a primary hydroxy group in a similar glucan chain.
  Evidence for the pathway: by sequence model
Member: Glucose-1-phosphate adenylyltransferase, gene glgC (BA_5122), UniProt Q81K83, EC 2.7.7.27
  alpha-D-glucose 1-phosphate + ATP + H(+) = ADP-alpha-D-glucose + diphosphate [RHEA:12120]
  Evidence for the pathway: by sequence model
